Mechanistic pathway diagram of the AGE–RAGE pathway in endometriosis pathophysiology
The AGE–RAGE Pathway in Endometriosis: A Focused Mechanistic Review and Structured Evidence Map. Canio Martinelli, et al. Int J Mol Sci. 2026 Feb;27(3). PMC12898717, F8

Mechanistic pathway diagram of the AGE–RAGE pathway in endometriosis pathophysiology.AGEs accumulate through endogenous glycation reactions accelerated by hyperglycemia and oxidative stress, while exogenous dietary AGEs (dAGEs) represent an underexplored contributor in endometriosis. Damage-associated molecular patterns (DAMPs), including HMGB1 and S100 protein family members (S100A8/A9, S100A12/EN-RAGE, S100B), serve as additional RAGE ligands released from stressed or necrotic cells. HMGB1 constitutes the most extensively characterized ligand in endometriosis research (132 data points across 16 studies).Full-length RAGE (FL-RAGE) activation triggers the recruitment of adaptor protein DIAPH1 (mDia1), initiating MAPK cascades (ERK1/2, p38, and JNK) that converge on NF-κB (p65/p50) activation. Nuclear translocation of NF-κB drives the transcription of pro-inflammatory cytokines (IL-1β, IL-6, and TNF-α), chemokines (MCP-1/CCL2), adhesion molecules (ICAM-1, VCAM-1), angiogenic factors (VEGF), and, notably, RAGE itself, establishing a positive feedback loop that amplifies inflammatory signaling. This RAGE-NF-κB-RAGE amplification circuit represents the mechanistic basis for the proposed role of AGE–RAGE as a disease amplifier rather than an initiator. sRAGE functions as a protective decoy receptor by sequestering circulating ligands, though its biomarker potential remains underexplored in endometriosis (two studies). TLR4 shares ligand recognition with RAGE for HMGB1 and S100 proteins, with both pathways converging on NF-κB activation; however, the relative contribution and specificity of each receptor in endometriosis remains undefined. HMGB1 additionally modulates autophagy through Beclin1 activation, with context-dependent cytoprotective or pathological outcomes. RAGE-independent mechanisms include direct AGE-mediated protein cross-linking, contributing to extracellular matrix stiffening and fibrosis, though direct evidence in endometriosis tissue is limited.Downstream pathological endpoints encompass inflammation (macrophage activation, peritoneal inflammation), fibrosis (myofibroblast activation, adhesion formation), angiogenesis (VEGF-driven lesion vascularization), and clinical manifestations, including pain (nociceptor sensitization, spinal neuroinflammation), infertility (follicular fluid AGE accumulation, oocyte quality impairment), and emerging systemic cardiovascular effects (arterial stiffness). Red symbols indicate potential therapeutic intervention points: dietary AGE reduction, sRAGE enhancement or RAGE antagonism, and NF-κB pathway inhibition.Solid arrows indicate well-documented pathways; dashed arrows indicate context-dependent or limited evidence; and dashed boxes highlight critical evidence gaps requiring further investigation. Abbreviations: AGE, advanced glycation end product; CML, Nε-carboxymethyl-lysine; DAMP, damage-associated molecular pattern; DIAPH1, diaphanous-related formin 1; ECM, extracellular matrix; ERK, extracellular signal-regulated kinase; FL-RAGE, full-length RAGE; HMGB1, high-mobility group box 1; IFN, interferon; IRF3, interferon regulatory factor 3; JNK, c-Jun N-terminal kinase; MAPK, mitogen-activated protein kinase; MD-2, myeloid differentiation factor 2; MMP, matrix metalloproteinase; MyD88, myeloid differentiation primary response 88; NF-κB, nuclear factor kappa-light-chain-enhancer of activated B cells; RAGE, receptor for advanced glycation end products; sRAGE, soluble RAGE; TIRAP, TIR domain-containing adaptor protein; TLR4, Toll-like receptor 4; TRIF, TIR domain-containing adapter-inducing interferon-β; and VEGF, vascular endothelial growth factor

Automatic matches of the figure's words to Homo sapiens gene names (unchecked): HMGB1, S100A9, S100A8, S100A12, DIAPH1, TLR4, MYD88, TIRAP, MAL, IL1B, IRF3
